Caption: Schematic diagram showing the proposed crosstalk between integrins and GPCRs in ASM cell contraction signaling. Integrin activation is achieved via the formation of focal adhesion plaques leading to cytoskeleton reorganization, which is essential for actin polymerisation and recruitment of linker proteins for tension development. Integrin activation causes the phosphorylation of FAK and activation of downstream signaling events leading to ASM contraction. Integrin activation will also increase intracellular Ca2+ concentration to cause phosphorylation of MLCK and activation of myosin ATPase activity and crossbridge cycling. GPCR-induced ASM contraction signaling can be enhanced either by inhibition of cAMP/AC activity that regulates ASM relaxation signaling, or by activation of Ca2+ current that is necessary for ASM contraction signaling. Activation of integrins can attenuate GPCR-induced AC activity via the FAK/PI3K/Akt pathway. cAMP accumulation and AC activity can be decreased by integrin activation via G protein switching, in which Gi is activated instead of Gs. Altered phosphorylation of GPCR by integrins is thought to underlie G protein switching in ASM cell. Caveolin-1 that binds integrin has been shown to regulate GPCR signaling. Caveolae which are rich in caveolin-1 function as negative regulators of cAMP accumulation in ASM cell. GPCR stimulation of Ca2+ can be enhanced by integrin via inhibition of cAMP/PKA and activation of the Gi/ERK1/2/cPLA2/AA signaling. AA: arachidonic acid; AC: adenyl cyclase; AKT: protein kinase B; ASM: airway smooth muscle; cAMP: cyclic adenosine monophosphate; cPLA2: cytosolic phospholipase A2; DAG: diacylglycerol; ECM: extracellular matrix; ERK1/2: extracellular signal regulated kinase1/2; FAK: focal adhesion kinase; GPCR: G protein-coupled receptor; IP3: inositol 3,4,5-triphosphate; PIP2: phosphoinositol 4,5-bisphosphate; PI3K: phosphatidylinositol 3′-kinase; PKA: protein kinase A; PKC: protein kinas C.
Paper: Integrin and GPCR Crosstalk in the Regulation of ASM Contraction Signaling in Asthma. Chun Ming Teoh, et al. J Allergy (Cairo). 2012;2012:341282. PMC3465959, F1
Pathway figure: Schematic diagram showing the proposed crosstalk between integrins and GPCRs in ASM cell contraction signaling
